Choline Transporter-like (CTL)
Organism: Homo sapiens
Source: TCDB, family

Members (5):
SLC44A1, SLC44A2, SLC44A3, SLC44A4, SLC44A5